# PCDHGB2
Organism: Homo sapiens
Protein name: Protocadherin gamma-B2

Ligands in cell-cell communication lists:
- PCDHGB2 (Protocadherin gamma-B2): listed by CellChatDB v2, ConnectomeDB2025; PCDH signalling; cell-cell contact; inferred from the human pair; PMID 35253643, 32694982, 20679223, 25171406
- PCDHA10 (Protocadherin alpha-10): listed by NicheNet v2
- PCDHA2 (Protocadherin alpha-2): listed by NicheNet v2